Regulon: HrsM regulon
Species: Desulfovibrio vulgaris Hildenborough
Database: RegPrecise 3
Regulator family: LysR
Regulator locus tag: DVU1331
Regulog: HrsM - Desulfovibrionales
Regulator type: Transcription factor
Size: 4 genes in 2 operons
Method: comparative genomics reconstruction; positions are relative to the first gene's start codon

Regulated operons:
Operon hysB-hysA
  Site: CATCACCTTTTTCGATG at -147 (score 4.3)
  hysB (DVU1917): periplasmic [NiFeSe] hydrogenase, small subunit
  hysA (DVU1918): periplasmic [NiFeSe] hydrogenase, large subunit, selenocysteine-containing
Operon hrsM-selD
  Sites: TATTGGGATATTCGATA at -29 (score 4.8); ATTCGATATATCCTATA at -20 (score 3.9)
  hrsM (DVU1331): transcriptional regulator, LysR family
  selD (DVU1332): Selenide,water dikinase (EC 2.7.9.3); selenocysteine-containing
